Reaction: S-adenosyl-L-homocysteine + Unknown = (S)-malate + (S)-S-adenosyl-L-methionine
Not balanced or not checked.
Compounds:
- S-adenosyl-L-homocysteine (MNXM1102167; chebi:57856), C14H20N6O5S, charge 0, SMILES NC1=NC=NC2=C1N=CN2[C@@H]1O[C@H](CSCC[C@H]([NH3+])C(=O)[O-])[C@@H](O)[C@H]1O
- Unknown (MNXM1104963; sabiorkM:7)
- (S)-malate (MNXM1107192; chebi:15589), C4H4O5, charge -2, SMILES O=C([O-])C[C@H](O)C(=O)[O-]
- (S)-S-adenosyl-L-methionine (MNXM1363766; chebi:142094), C15H23N6O5S, charge 1, SMILES C[S@@+](CC[C@H]([NH3+])C(=O)[O-])C[C@H]1O[C@@H](N2C=NC3=C2N=CN=C3N)[C@H](O)[C@@H]1O

The same reaction in each source database:
- SABIO-RK: S-Adenosyl-L-methionine + L-Malate = Unknown + S-Adenosyl-L-homocysteine

Names: trans-aconitate 2-methyltransferase; trans-aconitate 3-methyltransferase
EC numbers: 2.1.1.144 (trans-aconitate 2-methyltransferase); 2.1.1.145 (trans-aconitate 3-methyltransferase)
Source identifiers: SABIO-RK 15141
MetaNetX MNXR172914
